JTP 4819
Rattus norvegicus, Comparative Toxicogenomics Database, MeSH C094211

JTP 4819 results in decreased degradation of protein modified form:
- Agt, Kng1, Oxt, Tac1 (PMID 7562510)

JTP 4819 results in decreased degradation of protein:
- Avp, Nts, Trh (PMID 7562510)

JTP 4819 results in decreased activity of protein:
- Prep (PMID 7562510)
